Relations of Homo sapiens Noradrenochrome in Recon X, through Pathway Commons
Pathway Commons derived these pairs by rule from the database's reactions. Any PMIDs belong to those reactions, and may not test the pair.

Noradrenochrome is produced from noradrenaline.
Noradrenochrome reacts with glutathionate(1-) [PMID 9038184, 9164836].